Pathway: 1-deoxy-D-xylulose 5-phosphate biosynthesis
Organism: Prochlorococcus marinus subsp. pastoris (strain CCMP1986 / NIES-2087 / MED4)

Class: Metabolic intermediate biosynthesis

Sub-pathway: 1-deoxy-D-xylulose 5-phosphate from D-glyceraldehyde 3-phosphate and pyruvate
Step 1 of 1: 1-deoxy-D-xylulose-5-phosphate synthase, gene dxs (PMM0907), UniProt Q7V1G6, EC 2.2.1.7
  D-glyceraldehyde 3-phosphate + pyruvate + H(+) = 1-deoxy-D-xylulose 5-phosphate + CO2 [RHEA:12605]
  Cofactors: Mg(2+), thiamine diphosphate
  Function: Catalyzes the acyloin condensation reaction between C atoms 2 and 3 of pyruvate and glyceraldehyde 3-phosphate to yield 1-deoxy-D-xylulose-5-phosphate (DXP).
  Evidence for the pathway: by sequence model
